SLC24A4 (Homo sapiens): relations recorded in HumanCyc
The pairs below are inferred automatically from reactions and complexes. Any citations are for those, not for the pair itself.

SLC24A4 catalyses a step that follows the step catalysed by HCN1; HCN2; HCN3; HCN4; MFSD4B; NALCN; SCLT1; SCN10A; SCN11A; SCN1A; SCN1B; SCN2A; SCN2B; SCN3A; SCN3B; SCN4A; SCN4B; SCN5A; SCN7A; SCN9A; SCNN1A; SCNN1B; SCNN1D; SCNN1G; SLC10A1.
SLC24A4 catalyses a step that follows the step catalysed by SLC17A1; SLC17A2; SLC17A3; SLC1A1 [PMID 7914198]; SLC1A2 [PMID 7521911]; SLC1A3; SLC1A4 [PMID 11824937]; SLC1A5 [PMID 8702519]; SLC1A6; SLC20A1 [PMID 8041748, 29216956]; SLC20A2 [PMID 12205090, 29216956]; SLC23A1; SLC23A2; SLC24A1; SLC28A2 [PMID 9435697]; SLC34A1; SLC34A2 [PMID 10610722, 12893629, 20510259]; SLC34A3; SLC38A1 [PMID 10891391]; SLC38A2 [PMID 10930503]; SLC38A5; SLC44A1; SLC4A10; SLC4A11; SLC4A5 [PMID 9235899, 9478004, 9651366, 9856482, 10347222, 10362779 and 12 more].
SLC24A4 catalyses a step that follows the step catalysed by SLC4A8 [PMID 11133997]; SLC5A1; SLC5A10; SLC5A11; SLC5A2; SLC5A3; SLC5A4; SLC5A5; SLC5A7; SLC5A9; SLC6A1; SLC6A11; SLC6A12; SLC6A13; SLC6A18 [PMID 19478081]; SLC6A2; SLC6A3; SLC6A4; SLC6A5; SLC6A6; SLC6A7; SLC6A8 [PMID 7953292]; SLC6A9; SLC9A1; SLC9A2.
SLC24A4 catalyses a step that follows the step catalysed by SLC9A3; SLC9A4; SLC9A5; SLC9A6; SLC9A7; SLC9A8; SLC9A9; SLC9C1; SLC9C2.
SLC24A4 catalyses a step that precedes the step catalysed by HCN1; HCN2; HCN3; HCN4; MFSD4B; NALCN; SCLT1; SCN10A; SCN11A; SCN1A; SCN1B; SCN2A; SCN2B; SCN3A; SCN3B; SCN4A; SCN4B; SCN5A; SCN7A; SCN9A; SCNN1A; SCNN1B; SCNN1D; SCNN1G; SLC10A1.
SLC24A4 catalyses a step that precedes the step catalysed by SLC17A1; SLC17A2; SLC17A3 [PMID 9478004, 9856482, 10662833, 11294880, 12379639, 15505377 and 2 more]; SLC1A1 [PMID 7914198]; SLC1A2 [PMID 7521911]; SLC1A3; SLC1A4 [PMID 11824937]; SLC1A5 [PMID 8702519]; SLC1A6; SLC20A1 [PMID 8041748, 29216956]; SLC20A2 [PMID 12205090, 29216956]; SLC23A1; SLC23A2; SLC24A1; SLC28A2 [PMID 9435697]; SLC34A1; SLC34A2 [PMID 10610722, 12893629, 20510259]; SLC34A3; SLC38A1 [PMID 10891391]; SLC38A2 [PMID 10930503]; SLC38A5; SLC44A1; SLC4A10; SLC4A11; SLC4A5 [PMID 9235899, 9478004, 9651366, 9856482, 10347222, 10362779 and 10 more].
SLC24A4 catalyses a step that precedes the step catalysed by SLC4A8 [PMID 11133997]; SLC5A1; SLC5A10; SLC5A11; SLC5A2; SLC5A3; SLC5A4; SLC5A5; SLC5A7; SLC5A9; SLC6A1; SLC6A11; SLC6A12; SLC6A13; SLC6A18 [PMID 19478081]; SLC6A2; SLC6A3; SLC6A4; SLC6A5; SLC6A6; SLC6A7; SLC6A8 [PMID 7953292]; SLC6A9; SLC9A1; SLC9A2.
SLC24A4 catalyses a step that precedes the step catalysed by SLC9A3; SLC9A4; SLC9A5; SLC9A6 [PMID 9478004, 9856482, 10662833, 11294880, 11940519, 12379639 and 7 more]; SLC9A7 [PMID 9478004, 9856482, 10662833, 11279194, 11294880, 11940519 and 4 more]; SLC9A8 [PMID 9478004, 9856482, 10662833, 11279194, 11294880, 12379639 and 3 more]; SLC9A9 [PMID 9478004, 9856482, 10662833, 11294880, 12379639, 15522866 and 3 more]; SLC9C1; SLC9C2.
SLC24A4 controls transport of the chemical calcium(2+) [PMID 9478004, 9856482, 10662833, 11294880, 12379639, 16357253 and 1 more]; sodium(1+) [PMID 9478004, 9856482, 10662833, 11294880, 12379639, 16357253 and 1 more].